Left side:
- (2E)-geranyl diphosphate [geranyl diphosphate(3−)]: CHEBI:58057; formula C10H17O7P2, charge -3; SMILES CC(C)=CCC/C(C)=C/COP(=O)([O-])OP(=O)([O-])[O-]
Right side:
- limonene: CHEBI:15384; formula C10H16, charge 0; SMILES C=C(C)C1CC=C(C)CC1
- diphosphate [diphosphate(3−)]: CHEBI:33019; formula HO7P2, charge -3; SMILES O=P([O-])([O-])OP(=O)([O-])O
Reaction SMILES (left to right): CC(C)=CCC/C(C)=C/COP(=O)([O-])OP(=O)([O-])[O-]>>C=C(C)C1CC=C(C)CC1.O=P([O-])([O-])OP(=O)([O-])O
Status: approved, chemically balanced.

Enzymes curated in Swiss-Prot (15 proteins, 9 organisms):
- Coffea arabica (Arabian coffee): TPS1, Limonene synthase, chloroplastic (A0A6P6W6H5; physiological direction left-to-right; experimental; PMID:23398891)
- Lavandula pedunculata subsp. lusitanica (French lavender): FENS, (-)-endo-fenchol synthase, chloroplastic (T1RRR9; physiological direction left-to-right; experimental; PMID:24943828)
- Lavandula stoechas (Butterfly lavender): FENS, (-)-endo-fenchol synthase, chloroplastic (T1RRJ4; physiological direction left-to-right; experimental; PMID:24943828)
- Lavandula viridis (Green lavender): FENS, (-)-endo-fenchol synthase, chloroplastic (T1RR72; physiological direction left-to-right; experimental; PMID:24943828)
- Nicotiana alata (Winged tobacco) (Persian tobacco): TER, Terpineol synthase, chloroplastic (H6WZF2; physiological direction left-to-right; experimental; PMID:21527560)
- Nicotiana langsdorffii (Langsdorff's tobacco): TER, Terpineol synthase, chloroplastic (H2ELN1; physiological direction left-to-right; experimental; PMID:21527560)
- Nicotiana suaveolens (Australian tobacco): CIN, 1,8-cineol synthase, chloroplastic (A5Y5L5; physiological direction left-to-right; experimental; PMID:17611797)
- Solanum habrochaites (Wild tomato) (Lycopersicon hirsutum): TPS9, Terpene synthase 9 (G8H5M7; physiological direction left-to-right; experimental; PMID:21818683); TPS12, Sesquiterpene synthase 12 (G8H5M8; physiological direction left-to-right; experimental; PMID:21818683); TPS14a, Sesquiterpene synthase 14a (G8H5M9; physiological direction left-to-right; experimental; PMID:21818683); TPS17, Terpene synthase 17 (G8H5N0; physiological direction left-to-right; experimental; PMID:21818683); TPS14b, Sesquiterpene synthase 14b (G8H5N1; physiological direction left-to-right; experimental; PMID:21818683)
- Solanum lycopersicum (Tomato) (Lycopersicon esculentum): TPS12, Sesquiterpene synthase 12 (D5KXD2; physiological direction left-to-right; experimental; PMID:21818683); TPS17, Terpene synthase 17 (G5CV52; physiological direction left-to-right; experimental; PMID:21818683); TPS9, Sesquiterpene synthase 9 (O64961; physiological direction left-to-right; experimental; PMID:21818683)

These participants make up RHEA:68640: (2E)-geranyl diphosphate = limonene + diphosphate
Comment: Published in: Benabdelkader T., Guitton Y., Pasquier B., Magnard J.L., Jullien F., Kameli A., and Legendre L. Functional characterization of terpene synthases and chemotypic variation in three lavender species of section Stoechas. Physiol. Plant. (2015) 153:43-57. DOI: 10.1111/ppl.12241
General form of 2 reaction(s):
- (2E)-geranyl diphosphate = (4R)-limonene + diphosphate (RHEA:10940)
- (2E)-geranyl diphosphate = (4S)-limonene + diphosphate (RHEA:12869)
